Reaction: N-Acetyl-L-methionine-N-methylamide + Glutaredoxin (oxidized) + H2O = N-Acetyl-L-methionine-R,S-sulfoxide-N-methylamide + Glutaredoxin (reduced)
Not balanced or not checked.
Compounds:
- N-Acetyl-L-methionine-N-methylamide (MNXM168467; sabiorkM:25042)
- Glutaredoxin (oxidized) (MNXM729075; biggM:grxox), C6H7NO2S2*2, charge 0, SMILES [*]C(=O)C1CSSCC([*])C(=O)N1
- H2O (WATER; mnx:WATER), H2O, charge 0, SMILES [H]O[H]
- N-Acetyl-L-methionine-R,S-sulfoxide-N-methylamide (MNXM168468; sabiorkM:25031)
- Glutaredoxin (reduced) (MNXM741333; biggM:grxrd), C6H9NO2S2*2, charge 0, SMILES [*]C(=O)C(CS)NC(=O)C([*])CS

The same reaction in each source database:
- SABIO-RK: Reduced thioredoxin + N-Acetyl-L-methionine-R,S-sulfoxide-N-methylamide = H2O + Oxidized thioredoxin + N-Acetyl-L-methionine-N-methylamide

Names: peptide-methionine (S)-S-oxide reductase
EC numbers: 1.8.4.11 (peptide-methionine (S)-S-oxide reductase)
Source identifiers: SABIO-RK 10197
MetaNetX MNXR129506
